Pathway figure: Single-step pharmacologic strategies in chronic respiratory disease of approved and under-development EGFR pathway inhibitors compared to spermidine activity
Paper: Soft TCPTP Agonism—Novel Target to Rescue Airway Epithelial Integrity by Exogenous Spermidine. Carlo A. Ghisalberti, et al. Front Pharmacol. 2016;7:147. PMC4892113, F1

Caption: Single-step pharmacologic strategies in chronic respiratory disease of approved and under-development EGFR pathway inhibitors compared to spermidine activity. Single step strategies: (i) anti-EGFR monoclonal antibodies that bind the extracellular domain of EGFR and prevent downstream activation (cetuximab, trastuzumab); (ii) tyrosine kinase inhibitors targeting the intracellular portion of EGF receptors to block autophosphorylation (erlotinib, gefitinib, lapatinib, HKI-272, BIBW-2948); (iii) Inhibitors of specific downstream EGFR signaling pathway (ARRY-142886, PX-866, ruxolitinib, perifosine, selumetinib, and sorafenib). Acting on TCPTP, spermidine can exert multiple direct and indirect effects.
